Possible Homo sapiens genes, matched automatically to the figure's text: EPHA3, DNMT1, EZH2, PTEN

Caption: Our hypothetical model shows the downregulation of PTEN expression in radiation-resistant cells. PTEN expression is downregulated by CpG hypermethylation in the PTEN promoter (DNMT1-mediated DNA methylation) and histone hypermethylation in H3K27me3 (EZH2-mediated histone methylation), with constitutive activation of the Akt pathway. EPHA3/c-Myc could regulate PTEN expression epigenetically by dual mechanisms.
Paper: EPHA3 Contributes to Epigenetic Suppression of PTEN in Radioresistant Head and Neck Cancer. Song-Hee Kim, et al. Biomolecules. 2021 Apr;11(4):599. PMC8073943, F5
Pathway figure: EPHA3 Contributes to Epigenetic Suppression of PTEN in Radioresistant Head and Neck Cancer
